DUMP biosynthesis in Albidiferax ferrireducens (strain ATCC BAA-621 / DSM 15236 / T118) (Rhodoferax ferrireducens)

Class: Pyrimidine metabolism

Sub-pathway: dUMP from dCTP (dUTP route)
Step 1 of 2: dCTP deaminase, gene dcd (Rfer_3293), UniProt Q21TA1, EC 3.5.4.13
  dCTP + H2O + H(+) = dUTP + NH4(+) [RHEA:22680]
  Function: Catalyzes the deamination of dCTP to dUTP.
  Evidence for the pathway: by sequence model
Step 2 of 2: Deoxyuridine 5'-triphosphate nucleotidohydrolase, gene dut (Rfer_2646), UniProt Q21V41, EC 3.6.1.23
  dUTP + H2O = dUMP + diphosphate + H(+) [RHEA:10248]
  Cofactors: Mg(2+)
  Evidence for the pathway: by sequence model
